Peptidoglycan biosynthesis in Acidovorax ebreus (strain TPSY) (Diaphorobacter sp. (strain TPSY))

Class: Cell wall biogenesis

Member: D-alanine--D-alanine ligase, gene ddl (Dtpsy_2978), UniProt B9MFR0, EC 6.3.2.4
  2 D-alanine + ATP = D-alanyl-D-alanine + ADP + phosphate + H(+) [RHEA:11224]
  Cofactors: Mg(2+), Mn(2+)
  Location: Cytoplasm
  Evidence for the pathway: by sequence model
Member: Phospho-N-acetylmuramoyl-pentapeptide-transferase, gene mraY (Dtpsy_2983), UniProt B9MFR5, EC 2.7.8.13
  UDP-N-acetyl-alpha-D-muramoyl-L-alanyl-gamma-D-glutamyl-meso-2,6-diaminopimeloyl-D-alanyl-D-alanine + di-trans,octa-cis-undecaprenyl phosphate = di-trans,octa-cis-undecaprenyl diphospho-N-acetyl-alpha-D-muramoyl-L-alanyl-D-glutamyl-meso-2,6-diaminopimeloyl-D-alanyl-D-alanine + UMP [RHEA:28386]
  Cofactors: Mg(2+)
  Location: Cell inner membrane; Multi-pass membrane protein
  Function: Catalyzes the initial step of the lipid cycle reactions in the biosynthesis of the cell wall peptidoglycan: transfers peptidoglycan precursor phospho-MurNAc-pentapeptide from UDP-MurNAc-pentapeptide onto the lipid carrier undecaprenyl phosphate, yielding undecaprenyl-pyrophosphoryl-MurNAc-pentapeptide, known as lipid I.
  Evidence for the pathway: by sequence model
Member: UDP-N-acetylglucosamine 1-carboxyvinyltransferase, gene murA (Dtpsy_0725), UniProt B9MDV0, EC 2.5.1.7
  phosphoenolpyruvate + UDP-N-acetyl-alpha-D-glucosamine = UDP-N-acetyl-3-O-(1-carboxyvinyl)-alpha-D-glucosamine + phosphate [RHEA:18681]
  Location: Cytoplasm
  Evidence for the pathway: by sequence model
Member: UDP-N-acetylmuramate--L-alanine ligase, gene murC (Dtpsy_2979), UniProt B9MFR1, EC 6.3.2.8
  UDP-N-acetyl-alpha-D-muramate + L-alanine + ATP = UDP-N-acetyl-alpha-D-muramoyl-L-alanine + ADP + phosphate + H(+) [RHEA:23372]
  Location: Cytoplasm
  Evidence for the pathway: by sequence model
Member: UDP-N-acetylglucosamine--N-acetylmuramyl-(pentapeptide) pyrophosphoryl-undecaprenol N-acetylglucosamine transferase, gene murG (Dtpsy_2980), UniProt B9MFR2, EC 2.4.1.227
  di-trans,octa-cis-undecaprenyl diphospho-N-acetyl-alpha-D-muramoyl-L-alanyl-D-glutamyl-meso-2,6-diaminopimeloyl-D-alanyl-D-alanine + UDP-N-acetyl-alpha-D-glucosamine = di-trans,octa-cis-undecaprenyl diphospho-[N-acetyl-alpha-D-glucosaminyl-(1->4)]-N-acetyl-alpha-D-muramoyl-L-alanyl-D-glutamyl-meso-2,6-diaminopimeloyl-D-alanyl-D-alanine + UDP + H(+) [RHEA:31227]
  Location: Cell inner membrane; Peripheral membrane protein; Cytoplasmic side
  Function: Cell wall formation. Catalyzes the transfer of a GlcNAc subunit on undecaprenyl-pyrophosphoryl-MurNAc-pentapeptide (lipid intermediate I) to form undecaprenyl-pyrophosphoryl-MurNAc-(pentapeptide)GlcNAc (lipid intermediate II).
  Evidence for the pathway: by sequence model
